EC 4.2.1.183: etheroleic acid synthase

Reaction catalysed:
- (13S)-hydroperoxy-(9Z,11E,15Z)-octadecatrienoate = etherolenate + H2O
Other names: (9Z,11E)-12-[(1E)-hex-1-en-1-yloxy]dodeca-9,11-dienoate synthase; colneleic acid/etheroleic acid synthase
Comments:
- A heme-thiolate protein (P450) occurring in several plants, including Allium sativum (garlic) and Selaginella moellendorffii (spikemoss).
- The enzyme also catalyzes the reaction of EC 4.2.1.121 to a lesser extent.
Class: Lyases (EC 4.-.-.-) > Carbon-oxygen lyases (EC 4.2.-.-) > Hydro-lyases (EC 4.2.1.-)
Rhea reactions: (13S)-hydroperoxy-(9Z,11E,15Z)-octadecatrienoate = etherolenate + H2O (RHEA:79271); (13S)-hydroperoxy-(9Z,11E)-octadecadienoate = etheroleate + H2O (RHEA:79275)
Cofactors recorded on its proteins: heme (3)
Pathways recorded on its proteins:
- Lipid metabolism; oxylipin biosynthesis (3)

Swiss-Prot proteins (3 in 2 organisms):
- Allium sativum (Garlic): CYP74 (Q2WE96)
- Selaginella moellendorffii (Gemmiferous spikemoss) (Kungiselaginella moellendorffii): CYP74M1 (D8S724), CYP74M3 (D8QZ31)
